EPB41 (erythrocyte membrane protein band 4.1 (elliptocytosis 1, RH-linked))
Signalling relations curated in SPIKE. Organism: Homo sapiens.

- Interacts with: HADH (IP) [PMID 17353931]; HADHA (Y2H) [PMID 17145710]; TRMT112 (IP) [PMID 17353931]; CACYBP (Y2H) [PMID 17145710, 17353931]; CBR1 (Y2H) [PMID 17145710, 17353931]; SLIRP (Y2H) [PMID 17145710, 17353931]; DLC1 (IP) [PMID 17353931]; FABP5 (Y2H) [PMID 17145710]; PFAS (Y2H) [PMID 17145710, 17353931]; CYCS (Y2H) [PMID 17145710, 17353931]; PFN2 (Y2H) [PMID 17145710]; PAICS (Y2H) [PMID 17145710, 17353931]; AK2 (Y2H) [PMID 17145710, 17353931]; FKBP1A (Y2H) [PMID 17145710, 17353931]; FHL1 (Y2H) [PMID 17145710, 17353931]; PNP (Y2H) [PMID 17145710]; EIF4G1 (Y2H) [PMID 17145710, 17353931]; SNU13 (Y2H) [PMID 17145710, 17353931]; PCMT1 (Y2H) [PMID 17145710]; PCNA (Y2H) [PMID 17145710]; PCBD1 (Y2H) [PMID 17145710, 17353931]; PAFAH1B2 (Y2H) [PMID 17145710]; PEBP1 (Y2H) [PMID 17145710, 17353931]; VARS2 (IP) [PMID 17353931]; PSMC4 (Y2H) [PMID 17145710, 17353931]
- Interacts with: PSMB3 (Y2H) [PMID 17145710]; PSMA7 (Y2H) [PMID 17145710, 17353931]; PSMB1 (Y2H) [PMID 17145710, 17353931]; PSMB7 (Y2H) [PMID 17145710, 17353931]; PSMB5 (Y2H) [PMID 17145710, 17353931]; PSMA6 (Y2H) [PMID 17145710, 17353931]; PSMA1 (Y2H) [PMID 17145710, 17353931]; RAB2A (Y2H) [PMID 17145710, 17353931]; UBE2V1 (Y2H) [PMID 17145710, 17353931]; UBE2L3 (Y2H) [PMID 17145710, 17353931]; RANBP1 (Y2H) [PMID 17145710]; VARS1 (Y2H) [PMID 17145710, 17353931]; RAB5C (Y2H) [PMID 17145710, 17353931]; YWHAG (Y2H) [PMID 17145710]; STIP1 (Y2H) [PMID 17145710]; PIN4 (Y2H) [PMID 17145710]; PIN1 (Y2H) [PMID 17145710]; RAB10 (Y2H) [PMID 17145710]; MAPRE1 (Y2H) [PMID 17145710]; PPY (IP) [PMID 17353931]; HPRT1 (Y2H) [PMID 17145710, 17353931]; TAGLN2 (Y2H) [PMID 17145710, 17353931]; ATP5PO (Y2H) [PMID 17145710, 17353931]; CSTB (Y2H) [PMID 17145710]; SNX3 (Y2H) [PMID 17145710]
- Interacts with: PHB2 (Y2H) [PMID 17145710]; SNRNP200 (Y2H) [PMID 17145710, 17353931]; COX5B (Y2H) [PMID 17145710]; CLIC1 (Y2H) [PMID 17145710, 17353931]; CDK5R1 (IP) [PMID 17353931]; CDKN2A (Y2H) [PMID 17145710, 17353931]; MRPL57 (Y2H) [PMID 17145710]; ATP5MG (Y2H) [PMID 17145710]; CASK [PMID 9660868]; CALR (Y2H) [PMID 17145710, 17353931]; HSPE1 (Y2H) [PMID 17145710]; EIF3G (IP) [PMID 16189514]; CDK2 (Y2H) [PMID 17145710, 17353931]; ATP6V1E1 (Y2H) [PMID 17145710]; SMAD3 [PMID 15527767]; RPS3A (Y2H) [PMID 17145710, 17353931]; RPS21 (Y2H) [PMID 17145710]; RPL38 (Y2H) [PMID 17145710]; ECHS1 (Y2H) [PMID 17145710, 17353931]; KPNA2 (IP) [PMID 16189514]; RAB11B (Y2H) [PMID 17145710]; LRRC59 (Y2H) [PMID 17145710, 17353931]; MTPN (Y2H) [PMID 17145710]; TSN (Y2H) [PMID 17145710]; TXN (Y2H) [PMID 17145710]
- Interacts with: ACP1 (Y2H) [PMID 17145710]; TUFM (Y2H) [PMID 17145710, 17353931]; U2AF1 (IP) [PMID 16189514]; RAB8A (Y2H) [PMID 17145710, 17353931]; TPT1 (Y2H) [PMID 17145710]; TPM2 (Y2H) [PMID 17145710, 17353931]; DYNLL1 (Y2H) [PMID 17145710]; SIL1 (IP) [PMID 17353931]; TIMM13 (Y2H) [PMID 17145710, 17353931]; TMEM33 (Y2H) [PMID 17145710]; NUP155 (Y2H) [PMID 17145710, 17353931]; MYH9 (Y2H) [PMID 17145710, 17353931]; MYH10 (Y2H) [PMID 17145710]; CST6 (IP) [PMID 17353931]; MYH1 (Y2H) [PMID 17145710]; ELOC (Y2H) [PMID 17145710]; MIF (Y2H) [PMID 17145710, 17353931]; VAMP3 (Y2H) [PMID 17145710]; SRP9 (Y2H) [PMID 17145710]; EEF1B2 (IP) [PMID 17353931]; S100A11 (Y2H) [PMID 17145710, 17353931]; SCP2 (Y2H) [PMID 17145710, 17353931]; COPZ1 (Y2H) [PMID 17145710, 17353931]; EIF1 (Y2H) [PMID 17145710, 17353931]; PSME3 (Y2H) [PMID 17145710]
- Interacts with: DAD1 (Y2H) [PMID 17145710]; LRPPRC (Y2H) [PMID 17145710, 17353931]; SAR1A (Y2H) [PMID 17145710]; DHX9 (IP) [PMID 17353931]; CPAP (IP) [PMID 16713569]; TXNDC17 (Y2H) [PMID 17145710, 17353931]; HIGD1A (Y2H) [PMID 17145710, 17353931]; DYNLRB1 (Y2H) [PMID 17145710, 17353931]